Organism: Mus musculus

Ligands in cell-cell communication lists:
1. Agt (Angiotensinogen): listed by Cain 2020, CellChatDB v2, CellTalkDB, ConnectomeDB2025, Ding 2016, LIANA mouse consensus, NicheNet v1; AGT signalling; secreted signaling; KEGG: mmu04080; PMID 8993843, 10193788, 12006574, 15930094, 17138938, 21464395, 2775266, 10993080, 37540598
2. Hras (GTPase HRas): listed by Cain 2020, LIANA mouse consensus, OmniPath ligrecextra; PMID 8753867
3. Anxa1 (Annexin A1): listed by NicheNet v1; predicted
4. App (Amyloid-beta precursor protein): listed by NicheNet v1; predicted
5. Avp (Vasopressin-neurophysin 2-copeptin): listed by NicheNet v1; predicted
6. Cck (Cholecystokinin): listed by NicheNet v1; predicted
7. Cxcl12 (Stromal cell-derived factor 1): listed by CellTalkDB; PMID 25775528
8. Edn1 (Endothelin-1): listed by NicheNet v1; predicted
9. Edn2 (Endothelin-2): listed by NicheNet v1; predicted
10. Edn3 (Endothelin-3): listed by NicheNet v1; predicted
11. F2 (Prothrombin): listed by NicheNet v1; predicted
12. Gast (Gastrin): listed by NicheNet v1; predicted
13. Gcg (Pro-glucagon): listed by NicheNet v1; predicted
14. Ghrl (Appetite-regulating hormone): listed by NicheNet v1; predicted
15. Gnrh1 (Progonadoliberin-1): listed by NicheNet v1; predicted
16. Grp (Gastrin-releasing peptide): listed by NicheNet v1; predicted
17. Hcrt (Hypocretin neuropeptide precursor): listed by NicheNet v1; predicted
18. Kiss1 (Metastasis-suppressor KiSS-1): listed by NicheNet v1; predicted
19. Kng1 (Kininogen-1): listed by NicheNet v1; predicted
20. Nmb (Neuromedin-B): listed by NicheNet v1; predicted
21. Nms (Neuromedin-S): listed by NicheNet v1; predicted
22. Nmu (Neuromedin-U): listed by NicheNet v1; predicted
23. Npff (Pro-FMRFamide-related neuropeptide FF): listed by NicheNet v1; predicted
24. Nps (Neuropeptide S): listed by NicheNet v1; predicted
25. Nts (Neurotensin/neuromedin N): listed by NicheNet v1; predicted
26. Oxt (Oxytocin-neurophysin 1): listed by NicheNet v1; predicted
27. Pmch (Pro-MCH): listed by NicheNet v1; predicted
28. Prok1 (Prokineticin-1): listed by NicheNet v1; predicted
29. Prok2 (Prokineticin-2): listed by NicheNet v1; predicted
30. Q3UTR7: listed by OmniPath ligrecextra; stimulation; PMID 10193788, 15930094, 12006574, 16189514, 21464395, 9797979, 10993080, 17346243, 16597412
31. Qrfp (Orexigenic neuropeptide QRFP): listed by NicheNet v1; predicted
32. Saa1 (Serum amyloid A-1 protein): listed by NicheNet v1; predicted
33. Tac1 (Protachykinin-1): listed by NicheNet v1; predicted
34. Tac2: listed by NicheNet v1; predicted
35. Trh (Pro-thyrotropin-releasing hormone): listed by NicheNet v1; predicted
36. Uba52 (Ubiquitin-ribosomal protein eL40 fusion protein): listed by OmniPath ligrecextra
37. Ubg: listed by Cain 2020
38. Uts2 (Urotensin-2): listed by NicheNet v1; predicted
39. Uts2b (Urotensin-2B): listed by NicheNet v1; predicted
40. Xcl1 (Lymphotactin): listed by NicheNet v1; predicted

Receptor: Agtr1a
Protein name: Type-1 angiotensin II receptor A